Pathway figure: Anti-apoptotic and cell survival activities of some HSPs in cancer
Paper: Heat Shock Proteins and Ovarian Cancer: Important Roles and Therapeutic Opportunities. Abdullah Hoter, et al. Cancers (Basel). 2019 Sep;11(9):1389. PMC6769485, F2
Possible Homo sapiens genes, matched automatically to the figure's text: BAX, FAS, PAF1
Possible Mus musculus genes, matched automatically to the figure's text: Bax, ras, Fas, Paf1

Caption: Anti-apoptotic and cell survival activities of some HSPs in cancer. (A) Variant roles of HSP70 in carcinogenesis. High expression of HSP70 in tumor cells suppresses apoptosis by (1) hindering APAF1 recruitment to apoptosome, interfering with BAX translocation to mitochondria, downregulation of AIF1 and other stress-related kinases. Additionally, (2) HSP70 regulates both p53-dependent and -independent senescence pathways, (3) supports autophagy by stabilization of lysosomal membrane and finally (4) it forms complex with HSP90 which is essential for efficient functionality. (B) HSP60 controls apoptosis by stabilizing mitochondrial survivin (SVV) and hindering P53 pro-apoptotic actions. HSP60 ablation results in degradation of SVV and activation of the mitochondrial apoptotic pathway. In addition, silencing of HSP60 increases P53 stability and subsequently, triggers p53-dependent transcription of apoptotic proteins such as BAX which promotes cell death []. (C) HSP27 performs multiple functions in cancer including protein folding, actin remodeling, minimizing oxidative stress and inhibition of apoptosis. Sample anti-apoptotic events of HSP27 are indicated by red blunt arrows.
